Colistin (INN)
KEGG drug D07746
Also called: Sogecoli (TN)

Properties
  Formula: C52H97N16O13R
  Source: Bacillus polymyxa var. colistinus

Efficacy
  Antibacterial, Cell membrane function inhibitor

Targets
  Lipopolysaccharide

Interactions
  Drug interaction

Class
  Antibacterial
  DG01579  Polypeptide antibiotic

Classification
  Anatomical Therapeutic Chemical (ATC) classification > A ALIMENTARY TRACT AND METABOLISM > A07 ANTIDIARRHEALS, INTESTINAL ANTIINFLAMMATORY/ANTIINFECTIVE AGENTS > A07A INTESTINAL ANTIINFECTIVES > A07AA Antibiotics > A07AA10 Colistin
  Anatomical Therapeutic Chemical (ATC) classification > J ANTIINFECTIVES FOR SYSTEMIC USE > J01 ANTIBACTERIALS FOR SYSTEMIC USE > J01X OTHER ANTIBACTERIALS > J01XB Polymyxins > J01XB01 Colistin
  Risk category of Japanese OTC drugs > Second-class OTC drugs > Inorganic and organic chemicals > Colistin
  Drug groups > Antibacterial > DG01579  Polypeptide antibiotic > DG00087  Colistin
  Antimicrobials > Antibacterials > Cell membrane function inhibitor > Polypeptide

Comment
  Natural product
  Polypeptide
  ATC code: A07AA10 J01XB01
  Chemical structure group: DG00087
  Product (DG00087): D02049<JP/US>

Cross-references
  CAS: 1066-17-7
  PubChem: 51092040
  NIKKAJI: J861C
